One lipid class (a kind of Galactosyl ceramide (d18:0)), from SwissLipids.
SMILES: CCCCCCCCCCCCCCC[C@@H](O)[C@H](CO[C@@H]1O[C@H](CO)[C@H](O)[C@H](O)[C@H]1O)NC(=O)C(O)[*]

The entry described above is N-(2-hydroxyacyl)-beta-D-galactosylsphinganine.